casbene biosynthesis

Source: MetaCyc pathway diagram

Identifier: PWY-6304

Processes:
1. GGPP => diphosphate + casbene
   catalysed by: casbene synthetase; casbene synthase
